SMAD9: pathway-derived functional interactions
Reactome functional interaction network. Organism: Homo sapiens.

SMAD9 is acted on by [activation, same complex, shared input] ACVR2A, ACVR2B, BMP2, BMPR1A, BMPR1B, BMPR2.
SMAD9 is acted on by [activation] ACVR1, AMH, AMHR2, BMP4, BMP7, CAV1, CSNK2B, GDF2, HJV, PPM1A, RGMA, RGMB, TGFB3.
SMAD9 is acted on by [catalysis] SMURF1, SMURF2, UBE2D1, UBE2D3.
SMAD9 is functionally linked, without direction, to [activation, inhibition] ACVRL1, ENG, TGFB1, TGFBR1, TGFBR2.
SMAD9 is functionally linked, without direction, to [same complex, shared input] SKI, SMAD4, SMAD6, SMAD7, ZFYVE16.
SMAD9 is inhibited by (-) [inhibition] PPP1CA.